Reaction: pyridoxamine:oxaloacetate aminotransferase
KEGG reaction R01713

[Equation]
Pyridoxamine + Oxaloacetate <=> Pyridoxal + L-Aspartate

[Compounds]
* Oxaloacetate (C00036, C4H4O5)
* L-Aspartate (C00049, C4H7NO4)
* Pyridoxal (C00250, C8H9NO3)
* Pyridoxamine (C00534, C8H12N2O2)

[Substrate-product pairs]
* Oxaloacetate / L-Aspartate (RC00006)
* Pyridoxal / Pyridoxamine (RC00048)

[Pathways]
* Vitamin B6 metabolism (map00750)
* Microbial metabolism in diverse environments (map01120)

[Enzymes]
* pyridoxamine---oxaloacetate transaminase (EC 2.6.1.31)

[Cross-references]
* RHEA: 10847
